Hypothetical model
Dentin phosphophoryn in the matrix activates AKT and mTOR signaling pathway to promote preodontoblast survival and differentiation. Asha Eapen, et al. Front Physiol. 2015;6:221. PMC4528161, F6

Hypothetical model. The hypothetical model depicts the integrin-mediated anchorage of T4-4 cells on DPP substrate and the subsequent activation of focal adhesion complexes, survival and differentiation pathway in T4-4cells.
